Organism: Streptococcus agalactiae serotype III (strain NEM316)

Sub-pathway: biotin from 7,8-diaminononanoate
Step 2 of 2: Biotin synthase, gene bioB (gbs0511), UniProt Q8E6Q1, EC 2.8.1.6
  (4R,5S)-dethiobiotin + (sulfur carrier)-SH + 2 reduced [2Fe-2S]-[ferredoxin] + 2 S-adenosyl-L-methionine = (sulfur carrier)-H + biotin + 2 5'-deoxyadenosine + 2 L-methionine + 2 oxidized [2Fe-2S]-[ferredoxin] [RHEA:22060]
  Cofactors: [4Fe-4S] cluster, [2Fe-2S] cluster
  Evidence for the pathway: by sequence model

Pathway: biotin biosynthesis (cofactor biosynthesis) in Streptococcus agalactiae serotype III (strain NEM316).
